Organism: Haemophilus influenzae (strain ATCC 51907 / DSM 11121 / KW20 / Rd)

Sub-pathway: ADP-L-glycero-beta-D-manno-heptose from D-glycero-beta-D-manno-heptose 7-phosphate
Step 1 of 4: Bifunctional protein HldE, gene hldE (HI_1526), UniProt O05074, EC 2.7.1.167, 2.7.7.70
  D-glycero-beta-D-manno-heptose 7-phosphate + ATP = D-glycero-beta-D-manno-heptose 1,7-bisphosphate + ADP + H(+) [RHEA:27473]
  D-glycero-beta-D-manno-heptose 1-phosphate + ATP + H(+) = ADP-D-glycero-beta-D-manno-heptose + diphosphate [RHEA:27465]
  Evidence for the pathway: by sequence model
Step 2 of 4: D-glycero-beta-D-manno-heptose-1,7-bisphosphate 7-phosphatase, gene gmhB (HI_0621.1), UniProt P46452, EC 3.1.3.82
  D-glycero-beta-D-manno-heptose 1,7-bisphosphate + H2O = D-glycero-beta-D-manno-heptose 1-phosphate + phosphate [RHEA:28518] PMID:25848029
  Cofactors: Mg(2+), Zn(2+)
  Location: Cytoplasm
  Function: Converts the D-glycero-beta-D-manno-heptose 1,7-bisphosphate intermediate into D-glycero-beta-D-manno-heptose 1-phosphate by removing the phosphate group at the C-7 position in vitro. Also catalyzes the dephosphorylation of D-glycero-alpha-D-manno-heptose 1,7-bisphosphate, phosphoserine and fructose-1,6-biphosphate in vitro.
Step 3 of 4: Bifunctional protein HldE, gene hldE (HI_1526), UniProt O05074, EC 2.7.1.167, 2.7.7.70
  D-glycero-beta-D-manno-heptose 7-phosphate + ATP = D-glycero-beta-D-manno-heptose 1,7-bisphosphate + ADP + H(+) [RHEA:27473]
  D-glycero-beta-D-manno-heptose 1-phosphate + ATP + H(+) = ADP-D-glycero-beta-D-manno-heptose + diphosphate [RHEA:27465]
  Function: Catalyzes the phosphorylation of D-glycero-D-manno-heptose 7-phosphate at the C-1 position to selectively form D-glycero-beta-D-manno-heptose-1,7-bisphosphate.
  Function: Catalyzes the ADP transfer from ATP to D-glycero-beta-D-manno-heptose 1-phosphate, yielding ADP-D-glycero-beta-D-manno-heptose.
  Evidence for the pathway: by sequence model
Step 4 of 4: ADP-L-glycero-D-manno-heptose-6-epimerase, gene hldD (HI_1114), UniProt P45048, EC 5.1.3.20
  ADP-D-glycero-beta-D-manno-heptose = ADP-L-glycero-beta-D-manno-heptose [RHEA:17577]
  Cofactors: NADP(+)
  Function: Catalyzes the interconversion between ADP-D-glycero-beta-D-manno-heptose and ADP-L-glycero-beta-D-manno-heptose via an epimerization at carbon 6 of the heptose.
  Evidence for the pathway: by sequence model

Pathway: ADP-L-glycero-beta-D-manno-heptose biosynthesis (nucleotide-sugar biosynthesis) in Haemophilus influenzae (strain ATCC 51907 / DSM 11121 / KW20 / Rd).
